histidylleucine
Homo sapiens, Comparative Toxicogenomics Database, MeSH C020357

Effects on cell and tissue processes:
- [sodium arsenite affects amino acid metabolic process] which results in decreased abundance of histidylleucine, in Hep G2 Cells (PMID 38734222)
